References for The Bacteriocin AS-48 Cyclic Polypeptide (Bacteriocin AS-48) Family (TC 1.C.28)

Allison, G.E., C. Fremaux, and T.R. Klaenhammer. (1994). Expansion of bacteriocin activity and host range upon complementation of two peptides encoded within the lactacin F operon. J. Bacteriol. 176: 2235-2241.
Diep, D.B., L.S. Håvarstein, and I.F. Nes. (1995). A bacteriocin-like peptide induces bacteriocin synthesis in Lactobacillus plantarum C11. Mol. Microbiol. 18: 631-639.
González, C., G.M. Langdon, M. Bruix, A. Gálvez, E. Valdivia, M. Maqueda, and M. Rico. (2000). Bacteriocin AS-48, a microbial cyclic polypeptide structurally and functionally related to mammalian NK-lysin. Proc. Natl. Acad. Sci. USA 97: 11221-11226.
Klaenhammer, T.R. (1993). Genetics of bacteriocins produced by lactic acid bacteria. FEMS Microbiol. Rev. 12: 39-85.
Martínez-Bueno, M., E. Valdivia, A. Gálvez, J. Coyette, and M. Maqueda. (1998). Analysis of the gene cluster involved in production and immunity of the peptide antibiotic AS-48 in Enterococcus faecalis. Mol. Microbiol. 27: 347-358.
Nes, I.F., D.B. Diep, L.S. Håvarstein, M.B. Brurberg, V. Eijsink, and H. Holo. (1996). Biosynthesis of bacteriocins in lactic acid bacteria. Antonie van Leeuwenhoek 70: 113-128.
Sahl, H.-G. and G. Bierbaum. (1998). Lantibiotics: biosynthesis and biological activities of uniquely modified peptides from Gram-positive bacteria. Annu. Rev. Microbiol. 52: 41-79.
van Belkum, M.J., L.A. Martin-Visscher, and J.C. Vederas. (2011). Structure and genetics of circular bacteriocins. Trends Microbiol. 19: 411-418.
Venema, K., G. Venema, and J. Kok. (1995). Lactococcal bacteriocins: mode of action and immunity. Trends Microbiol. 3: 299-304.